Aminopeptidase N (gene ANPEP, UniProt P79143, HMDBP14085); also called AP-N, cAPN, Alanyl aminopeptidase, Aminopeptidase M, Microsomal aminopeptidase, AP-M

Organism: Canis lupus familiaris
EC: 3.4.11.2
Specific function: Broad specificity aminopeptidase which plays a role in the final digestion of peptides generated from hydrolysis of proteins by gastric and pancreatic proteases. Also involved in the processing of various peptides including peptide hormones, such as angiotensin III and IV, neuropeptides, and chemokines. May also be involved the cleavage of peptides bound to major histocompatibility complex class II molecules of antigen presenting cells. May have a role in angiogenesis and promote cholesterol crystallization. May have a role in amino acid transport by acting as binding partner of amino acid transporter SLC6A19 and regulating its activity (By similarity).(Microbial infection) Probable receptor for canine coronavirus (CCoV).
Domains: Peptidase_M1 (PF01433), DUF3358 (PF11838)

Reactions
reaction R00899 (experimental data)
R-S-Cysteinylglycine + Water = S-Substituted L-cysteine + Glycine (experimental data; R04951)

Pathways
Glutathione metabolism (map00480); Hematopoietic cell lineage (map04640); Renin-angiotensin system (map04614)

Associated metabolites
Prolyl

Gene Ontology
Biological process: cell differentiation; proteolysis; peptide catabolic process; regulation of blood pressure; signal transduction; angiogenesis
Cellular component: external side of plasma membrane; integral to membrane; plasma membrane; cytoplasm
Molecular function: peptide binding; viral receptor activity; zinc ion binding; metalloaminopeptidase activity

References
PMID 16341006, PMID 8985407